# Rv0465c regulon

Organism: Mycobacterium tuberculosis H37Rv
Source: CoryneRegNet 7

Activated targets (2):
Operon starting at Rv0464c
  - Rv0465c, HTH-type transcriptional regulator: site GCTGCGATTGGTG, experimental (Minch et al. 2015), PMID 25581030
- icl1 (Rv0467), isocitrate lyase: site TTGCCGAAATTCGCAA, experimental (Minch et al. 2015), PMID 25581030

Repressed targets (6):
- Rv0464c, hypothetical protein: site GGCGAAGTTCGCAGC, experimental (Minch et al. 2015), PMID 25581030
- Rv0466, hypothetical protein: site GCTGCGATTGGTG, experimental (Minch et al. 2015), PMID 25581030
Operon starting at Rv0926c
  - pstS3 (Rv0928), phosphate ABC transporter substrate-binding lipoprotein PstS: site CCCACGTTGGCGAA, experimental (Minch et al. 2015), PMID 25581030
  - pstC2 (Rv0929), phosphate ABC transporter permease PstC: site CCCACGTTGGCGAA, experimental (Minch et al. 2015), PMID 25581030
- fadE24 (Rv3139), acyl-CoA dehydrogenase: site GTCGACGTTGGCGGCGTCGA, experimental (Minch et al. 2015), PMID 25581030
- PPE52 (Rv3144c), PPE family protein PPE52: site TGCCGAGATTAACA, experimental (Minch et al. 2015), PMID 25581030

Regulator gene: HTH-type transcriptional regulator
